MNXR169360: reaction in the MetaNetX namespace

Reaction: 2 oxidized [2Fe-2S]-[ferredoxin] (MNXM1089881) + 2-hydroxyspheroidene (MNXM148508) + H2O (WATER) = 2 reduced [2Fe-2S]-[ferredoxin] (MNXM1089882) + spheroidene (MNXM2433) + O2 (MNXM735438)
Not balanced or not checked.

The same reaction in each source database:
- Rhea 49328: spheroidene + 2 reduced [2Fe-2S]-[ferredoxin] + O2 + 2 H(+) = 2-hydroxyspheroidene + 2 oxidized [2Fe-2S]-[ferredoxin] + H2O
